Recon3D flux-consistent model: Oxidative phosphorylation (part 1 of 2)
Organism: Homo sapiens
10 reactions and 101 genes.

- Water + Diphosphate => Proton + 2 Orthophosphate in the mitochondrion. Inorganic Diphosphatase (EC 3.6.1.1), encoded by PPA2 or PPA2 or PPA2 or PPA2. PMID 10542310, 15533045.
- Ubiquinone-10 [mitochondrion] + Glycerol 3-Phosphate [cytosol] => Dihydroxyacetone Phosphate [cytosol] + Ubiquinol-10 [mitochondrion]. Sn-Glycerol-3-Phosphate: (Acceptor) 2-Oxidoreductase (EC 1.1.5.3), encoded by GPD2. PMID 11955283, 2115809, 2923620, 3338458, 340460, 8401296, 8549872, 8579375, 9171333, 9244403, 9559543.
- Flavin Adenine Dinucleotide Reduced + Ubiquinone-10 => Flavin Adenine Dinucleotide Oxidized + Ubiquinol-10 in the mitochondrion. Complex Ii Reaction for Respiratory Chain, encoded by (ETFDH and ETFB and ETFA) or (ETFB and ETFA).
- Flavin Adenine Dinucleotide Oxidized + Glycerol 3-Phosphate => Flavin Adenine Dinucleotide Reduced + Dihydroxyacetone Phosphate in the mitochondrion. Glycerophosphate Shuttle for Trasnfer of Reducing Equivalents, no gene assigned.
- Water + Diphosphate => Proton + 2 Orthophosphate in the cytosol. Inorganic Diphosphatase (EC 3.6.1.1), encoded by PPA1 or LHPP. PMID 10542310, 15533045.
- Adenosine Diphosphate [mitochondrion] + Orthophosphate [mitochondrion] + 4 Proton [mitochondrial intermembrane space] => Water [mitochondrion] + 3 Proton [mitochondrion] + Adenosine Triphosphate [mitochondrion]. ATP synthase (four protons for one ATP), encoded by ((ATP5F1D and ATP5F1A and ATP5F1B and ATP5F1C and ATP5F1E) or (ATP5F1A and ATP5F1D and ATP5F1E and ATP5F1B and ATP5F1C) or (ATP5F1D and ATP5F1C and ATP5F1A and ATP5F1E and ATP5F1B) or (ATP5F1A and ATP5F1D and ATP5F1B and ATP5F1C and ATP5F1E) or (ATP5F1D and ATP5F1A and ATP5F1E and ATP5F1B and ATP5F1C) or (ATP5F1D and ATP5F1A and ATP5F1B and ATP5F1C and ATP5F1E) or (ATP5F1D and ATP5F1A and ATP5F1E and ATP5F1B and ATP5F1C) or (ATP5F1D and ATP5F1A and ATP5F1C and ATP5F1B and ATP5F1E) or (ATP5F1A and ATP5F1C and ATP5F1D and ATP5F1B and ATP5F1E) or (ATP5F1D and ATP5F1A and ATP5F1B and ATP5F1C and ATP5F1E) or (ATP5F1D and ATP5F1E and ATP5F1B and ATP5F1C and ATP5F1A) or (ATP5F1D and ATP5F1B and ATP5F1C and ATP5F1A and ATP5F1E) or (ATP5F1D and ATP5F1C and ATP5F1B and ATP5F1A and ATP5F1E) or (ATP5F1C and ATP5F1D and ATP5F1E and ATP5F1B and ATP5F1A) or (ATP5F1D and ATP5F1A and ATP5F1C and ATP5F1E and ATP5F1B) or (ATP5F1D and ATP5F1A and ATP5F1E and ATP5F1B and ATP5F1C) or (ATP5F1D and ATP5F1C and ATP5F1A and ATP5F1B and ATP5F1E) or (ATP5F1D and ATP5F1B and ATP5F1C and ATP5F1A and ATP5F1E) or (ATP5F1C and ATP5F1D and ATP5F1B and ATP5F1A and ATP5F1E) or (ATP5F1D and ATP5F1E and ATP5F1B and ATP5F1C and ATP5F1A) or (ATP5F1C and ATP5F1D and ATP5F1A and ATP5F1B and ATP5F1E) or (ATP5F1D and ATP5F1C and ATP5F1E and ATP5F1B and ATP5F1A) or (ATP5F1A and ATP5F1C and ATP5F1D and ATP5F1E and ATP5F1B) or (ATP5F1C and ATP5F1D and ATP5F1A and ATP5F1E and ATP5F1B)) and ((ATP5MG and NSF and ATP5PD and ATP5MF and ATP5PF and ATP5MC1 and ATP5ME and ATP5PB) or (ATP5MC3 and NSF and ATP5PB and ATP5PD and ATP5ME and ATP5MG and ATP5MF and ATP5PF) or (NSF and ATP5PB and ATP5PD and ATP5ME and ATP5MG and ATP5MC2 and ATP5MF and ATP5PF) or (ATP5MG and NSF and ATP5PD and ATP5PF and ATP5MF and ATP5MC3 and ATP5ME and ATP5PB) or (NSF and ATP5PB and ATP5PD and ATP5MC1 and ATP5ME and ATP5MG and ATP5MF and ATP5PF) or (ATP5MC3 and NSF and ATP5MF and ATP5PB and ATP5PD and ATP5ME and ATP5MG and ATP5PF) or (ATP5MG and NSF and ATP5PD and ATP5MF and ATP5PF and ATP5PB and ATP5MC3 and ATP5ME) or (ATP5MC3 and ATP5MG and NSF and ATP5PD and ATP5PB and ATP5MF and ATP5PF and ATP5ME) or (ATP5MG and NSF and ATP5PD and ATP5PB and ATP5PF and ATP5MF and ATP5MC3 and ATP5ME) or (NSF and ATP5MF and ATP5PD and ATP5PF and ATP5MC1 and ATP5ME and ATP5PB and ATP5MG) or (ATP5MG and ATP5MC2 and NSF and ATP5PD and ATP5PF and ATP5MF and ATP5ME and ATP5PB) or (ATP5MG and NSF and ATP5PD and ATP5MF and ATP5PB and ATP5PF and ATP5MC3 and ATP5ME) or (ATP5MG and NSF and ATP5MC1 and ATP5MF and ATP5PB and ATP5PD and ATP5PF and ATP5ME) or (ATP5MG and NSF and ATP5PD and ATP5MF and ATP5MC3 and ATP5PF and ATP5ME and ATP5PB) or (NSF and ATP5PD and ATP5ME and ATP5PB and ATP5MG and ATP5MF and ATP5PF and ATP5MC3) or (NSF and ATP5MF and ATP5PB and ATP5PD and ATP5MC1 and ATP5ME and ATP5MG and ATP5PF) or (ATP5MG and NSF and ATP5MC1 and ATP5PD and ATP5MF and ATP5PF and ATP5ME and ATP5PB) or (NSF and ATP5PD and ATP5ME and ATP5PB and ATP5MG and ATP5PF and ATP5MC3 and ATP5MF) or (NSF and ATP5MF and ATP5PD and ATP5ME and ATP5PB and ATP5MG and ATP5MC3 and ATP5PF) or (ATP5MG and ATP5MC2 and NSF and ATP5PD and ATP5MF and ATP5PB and ATP5PF and ATP5ME) or (NSF and ATP5PD and ATP5PF and ATP5ME and ATP5PB and ATP5MG and ATP5MC3 and ATP5MF) or (NSF and ATP5PF and ATP5PB and ATP5PD and ATP5ME and ATP5MG and ATP5MC2 and ATP5MF) or (ATP5MG and ATP5MC2 and NSF and ATP5PD and ATP5MF and ATP5PF and ATP5ME and ATP5PB) or (ATP5MC3 and NSF and ATP5PB and ATP5PD and ATP5ME and ATP5MG and ATP5MF and ATP5PF) or (ATP5MG and NSF and ATP5PD and ATP5PB and ATP5PF and ATP5MF and ATP5MC3 and ATP5ME) or (NSF and ATP5MF and ATP5PB and ATP5PD and ATP5ME and ATP5MG and ATP5MC2 and ATP5PF) or (NSF and ATP5PD and ATP5MC1 and ATP5ME and ATP5PB and ATP5MG and ATP5MF and ATP5PF) or (ATP5MC3 and ATP5MG and NSF and ATP5PD and ATP5MF and ATP5PB and ATP5PF and ATP5ME) or (ATP5MG and NSF and ATP5MC1 and ATP5MF and ATP5PD and ATP5PF and ATP5ME and ATP5PB) or (NSF and ATP5PB and ATP5PF and ATP5PD and ATP5MC1 and ATP5ME and ATP5MG and ATP5MF) or (NSF and ATP5MF and ATP5PB and ATP5PD and ATP5ME and ATP5MC3 and ATP5MG and ATP5PF) or (ATP5MG and ATP5MC2 and NSF and ATP5PD and ATP5MF and ATP5PB and ATP5PF and ATP5ME) or (ATP5MG and NSF and ATP5MC1 and ATP5PB and ATP5PD and ATP5MF and ATP5PF and ATP5ME) or (ATP5MG and NSF and ATP5PD and ATP5MC2 and ATP5PB and ATP5PF and ATP5MF and ATP5ME) or (ATP5MG and NSF and ATP5MC1 and ATP5PD and ATP5MF and ATP5PF and ATP5ME and ATP5PB) or (NSF and ATP5PD and ATP5ME and ATP5MC3 and ATP5PB and ATP5MG and ATP5MF and ATP5PF) or (ATP5MC2 and NSF and ATP5MF and ATP5PB and ATP5PD and ATP5ME and ATP5MG and ATP5PF) or (NSF and ATP5MF and ATP5PB and ATP5PD and ATP5ME and ATP5MG and ATP5MC3 and ATP5PF) or (ATP5MC3 and ATP5MG and NSF and ATP5PD and ATP5MF and ATP5PF and ATP5PB and ATP5ME) or (NSF and ATP5PB and ATP5PD and ATP5PF and ATP5ME and ATP5MG and ATP5MC3 and ATP5MF) or (ATP5MG and NSF and ATP5PD and ATP5PF and ATP5PB and ATP5MF and ATP5MC3 and ATP5ME) or (NSF and ATP5PB and ATP5PF and ATP5PD and ATP5ME and ATP5MC3 and ATP5MG and ATP5MF) or (NSF and ATP5PB and ATP5PD and ATP5ME and ATP5MC3 and ATP5MG and ATP5MF and ATP5PF) or (NSF and ATP5PF and ATP5PD and ATP5MC1 and ATP5ME and ATP5PB and ATP5MG and ATP5MF) or (ATP5MG and NSF and ATP5MC1 and ATP5PD and ATP5PB and ATP5PF and ATP5MF and ATP5ME) or (ATP5MG and NSF and ATP5PD and ATP5PB and ATP5PF and ATP5MF and ATP5MC1 and ATP5ME) or (ATP5MC3 and NSF and ATP5PB and ATP5PD and ATP5ME and ATP5MG and ATP5MF and ATP5PF) or (ATP5MG and NSF and ATP5PD and ATP5MF and ATP5PF and ATP5MC1 and ATP5ME and ATP5PB) or (ATP5MG and NSF and ATP5MC1 and ATP5PD and ATP5MF and ATP5PF and ATP5PB and ATP5ME) or (ATP5MG and NSF and ATP5PD and ATP5MF and ATP5PF and ATP5ME and ATP5MC3 and ATP5PB) or (ATP5MG and ATP5MC2 and NSF and ATP5PD and ATP5PB and ATP5PF and ATP5MF and ATP5ME) or (ATP5MG and ATP5MC2 and NSF and ATP5PD and ATP5PF and ATP5MF and ATP5PB and ATP5ME) or (ATP5MG and NSF and ATP5MC1 and ATP5PF and ATP5PB and ATP5PD and ATP5MF and ATP5ME) or (ATP5MG and NSF and ATP5MC1 and ATP5PD and ATP5PB and ATP5PF and ATP5MF and ATP5ME) or (ATP5MG and NSF and ATP5PD and ATP5MF and ATP5MC2 and ATP5PB and ATP5PF and ATP5ME) or (NSF and ATP5PB and ATP5PD and ATP5ME and ATP5MG and ATP5MF and ATP5PF and ATP5MC3) or (ATP5MG and NSF and ATP5MC1 and ATP5MF and ATP5PB and ATP5PD and ATP5PF and ATP5ME) or (ATP5MG and NSF and ATP5PD and ATP5PB and ATP5PF and ATP5MF and ATP5ME and ATP5MC3) or (ATP5MG and NSF and ATP5PD and ATP5MF and ATP5PF and ATP5PB and ATP5MC1 and ATP5ME) or (NSF and ATP5PB and ATP5PD and ATP5PF and ATP5ME and ATP5MG and ATP5MC2 and ATP5MF) or (ATP5MC3 and NSF and ATP5PB and ATP5PD and ATP5ME and ATP5MG and ATP5PF and ATP5MF) or (NSF and ATP5PD and ATP5ME and ATP5PB and ATP5MG and ATP5MC2 and ATP5MF and ATP5PF) or (ATP5MG and ATP5MC2 and NSF and ATP5PD and ATP5MF and ATP5PB and ATP5PF and ATP5ME) or (ATP5MC2 and NSF and ATP5MF and ATP5PD and ATP5ME and ATP5PB and ATP5MG and ATP5PF) or (ATP5MG and NSF and ATP5PD and ATP5MF and ATP5MC2 and ATP5PB and ATP5PF and ATP5ME) or (ATP5MG and NSF and ATP5PD and ATP5PB and ATP5MF and ATP5PF and ATP5MC1 and ATP5ME) or (ATP5MC3 and ATP5MG and NSF and ATP5PD and ATP5PB and ATP5MF and ATP5PF and ATP5ME) or (NSF and ATP5PF and ATP5PB and ATP5PD and ATP5ME and ATP5MG and ATP5MF and ATP5MC3) or (ATP5MC3 and NSF and ATP5PD and ATP5ME and ATP5PB and ATP5MG and ATP5MF and ATP5PF) or (ATP5MC2 and NSF and ATP5PB and ATP5PD and ATP5ME and ATP5MG and ATP5PF and ATP5MF) or (ATP5MG and NSF and ATP5PD and ATP5MF and ATP5PB and ATP5PF and ATP5MC1 and ATP5ME) or (NSF and ATP5PD and ATP5MC1 and ATP5ME and ATP5PB and ATP5MG and ATP5PF and ATP5MF) or (ATP5MC3 and NSF and ATP5MF and ATP5PB and ATP5PD and ATP5ME and ATP5MG and ATP5PF) or (ATP5MC2 and NSF and ATP5PB and ATP5PD and ATP5ME and ATP5MG and ATP5MF and ATP5PF) or (NSF and ATP5PB and ATP5PD and ATP5ME and ATP5MG and ATP5MF and ATP5PF and ATP5MC3) or (ATP5MG and NSF and ATP5PD and ATP5MF and ATP5PB and ATP5PF and ATP5ME and ATP5MC3) or (ATP5MC3 and NSF and ATP5PF and ATP5PD and ATP5ME and ATP5PB and ATP5MG and ATP5MF) or (ATP5MG and NSF and ATP5PD and ATP5PB and ATP5MF and ATP5PF and ATP5MC1 and ATP5ME) or (ATP5MG and NSF and ATP5PD and ATP5PF and ATP5MF and ATP5MC2 and ATP5PB and ATP5ME) or (ATP5MG and NSF and ATP5MC1 and ATP5PD and ATP5MF and ATP5PF and ATP5ME and ATP5PB) or (NSF and ATP5PB and ATP5PD and ATP5ME and ATP5MG and ATP5MC2 and ATP5MF and ATP5PF) or (NSF and ATP5MF and ATP5PF and ATP5PB and ATP5PD and ATP5MC1 and ATP5ME and ATP5MG) or (NSF and ATP5PF and ATP5PD and ATP5ME and ATP5PB and ATP5MG and ATP5MF and ATP5MC3) or (ATP5MC3 and NSF and ATP5MF and ATP5PB and ATP5PD and ATP5ME and ATP5MG and ATP5PF) or (ATP5MG and ATP5MC2 and NSF and ATP5PD and ATP5PF and ATP5MF and ATP5ME and ATP5PB) or (NSF and ATP5MF and ATP5PD and ATP5ME and ATP5PB and ATP5MG and ATP5PF and ATP5MC3) or (ATP5MG and NSF and ATP5PD and ATP5MF and ATP5PB and ATP5PF and ATP5MC3 and ATP5ME) or (ATP5MG and NSF and ATP5PD and ATP5MF and ATP5PB and ATP5PF and ATP5MC1 and ATP5ME) or (ATP5MG and ATP5MC2 and NSF and ATP5PD and ATP5PB and ATP5MF and ATP5PF and ATP5ME) or (ATP5MC3 and ATP5MG and NSF and ATP5PD and ATP5MF and ATP5PB and ATP5PF and ATP5ME) or (ATP5MG and NSF and ATP5PD and ATP5PF and ATP5MF and ATP5ME and ATP5MC3 and ATP5PB) or (ATP5MC2 and NSF and ATP5PD and ATP5PF and ATP5ME and ATP5PB and ATP5MG and ATP5MF) or (ATP5MC2 and NSF and ATP5MF and ATP5PB and ATP5PF and ATP5PD and ATP5ME and ATP5MG) or (ATP5MC3 and NSF and ATP5PD and ATP5ME and ATP5PB and ATP5MG and ATP5PF and ATP5MF) or (NSF and ATP5PF and ATP5PB and ATP5PD and ATP5ME and ATP5MC3 and ATP5MG and ATP5MF) or (NSF and ATP5PF and ATP5PD and ATP5ME and ATP5MC3 and ATP5PB and ATP5MG and ATP5MF) or (ATP5MG and NSF and ATP5PD and ATP5MF and ATP5MC3 and ATP5PF and ATP5ME and ATP5PB) or (ATP5MG and NSF and ATP5MC1 and ATP5PF and ATP5PD and ATP5MF and ATP5ME and ATP5PB) or (ATP5MG and NSF and ATP5PD and ATP5PB and ATP5MF and ATP5MC1 and ATP5PF and ATP5ME) or (ATP5MG and NSF and ATP5PD and ATP5PF and ATP5MF and ATP5ME and ATP5MC3 and ATP5PB) or (ATP5MC3 and ATP5MG and NSF and ATP5PD and ATP5MF and ATP5PB and ATP5PF and ATP5ME) or (ATP5MG and NSF and ATP5MC1 and ATP5PB and ATP5PD and ATP5MF and ATP5PF and ATP5ME) or (ATP5MG and NSF and ATP5PD and ATP5MF and ATP5PB and ATP5MC1 and ATP5PF and ATP5ME) or (NSF and ATP5MF and ATP5PD and ATP5ME and ATP5PB and ATP5MG and ATP5PF and ATP5MC3) or (NSF and ATP5PB and ATP5PD and ATP5ME and ATP5MG and ATP5MC3 and ATP5MF and ATP5PF) or (ATP5MG and ATP5MC2 and NSF and ATP5PD and ATP5MF and ATP5PF and ATP5ME and ATP5PB) or (ATP5MG and NSF and ATP5PD and ATP5PB and ATP5PF and ATP5MF and ATP5ME and ATP5MC3) or (ATP5MC3 and NSF and ATP5MF and ATP5PF and ATP5PD and ATP5ME and ATP5PB and ATP5MG) or (NSF and ATP5PB and ATP5PF and ATP5PD and ATP5ME and ATP5MG and ATP5MC3 and ATP5MF) or (ATP5MG and NSF and ATP5PD and ATP5MF and ATP5PF and ATP5MC3 and ATP5ME and ATP5PB) or (ATP5MC3 and ATP5MG and NSF and ATP5PD and ATP5PB and ATP5MF and ATP5PF and ATP5ME) or (ATP5MG and NSF and ATP5MC1 and ATP5PD and ATP5PF and ATP5MF and ATP5ME and ATP5PB) or (NSF and ATP5MF and ATP5PB and ATP5PD and ATP5ME and ATP5MG and ATP5MC3 and ATP5PF) or (ATP5MG and NSF and ATP5PD and ATP5PB and ATP5MF and ATP5MC3 and ATP5PF and ATP5ME) or (ATP5MG and NSF and ATP5PD and ATP5MF and ATP5PF and ATP5MC3 and ATP5ME and ATP5PB) or (ATP5MG and NSF and ATP5MC1 and ATP5PF and ATP5MF and ATP5PD and ATP5ME and ATP5PB) or (ATP5MC2 and NSF and ATP5PB and ATP5PD and ATP5ME and ATP5MG and ATP5MF and ATP5PF) or (ATP5MG and ATP5MC2 and NSF and ATP5PD and ATP5MF and ATP5PB and ATP5PF and ATP5ME) or (NSF and ATP5PB and ATP5PD and ATP5ME and ATP5MG and ATP5MC2 and ATP5MF and ATP5PF) or (NSF and ATP5PB and ATP5PD and ATP5ME and ATP5MC3 and ATP5MG and ATP5PF and ATP5MF) or (ATP5MG and NSF and ATP5PD and ATP5MF and ATP5PF and ATP5MC1 and ATP5ME and ATP5PB) or (ATP5MG and NSF and ATP5PD and ATP5MF and ATP5PF and ATP5ME and ATP5MC3 and ATP5PB) or (ATP5MG and NSF and ATP5PD and ATP5MF and ATP5MC2 and ATP5PB and ATP5PF and ATP5ME) or (NSF and ATP5PB and ATP5PD and ATP5ME and ATP5MC3 and ATP5MG and ATP5MF and ATP5PF) or (ATP5MG and NSF and ATP5PD and ATP5PB and ATP5PF and ATP5MF and ATP5ME and ATP5MC3) or (ATP5MG and NSF and ATP5MC1 and ATP5PD and ATP5MF and ATP5PB and ATP5PF and ATP5ME) or (ATP5MG and NSF and ATP5PD and ATP5MF and ATP5PF and ATP5ME and ATP5MC3 and ATP5PB) or (ATP5MG and NSF and ATP5PD and ATP5MF and ATP5PB and ATP5MC2 and ATP5PF and ATP5ME) or (NSF and ATP5PD and ATP5MC1 and ATP5ME and ATP5PB and ATP5MG and ATP5MF and ATP5PF) or (ATP5MG and ATP5MC2 and NSF and ATP5PD and ATP5PB and ATP5MF and ATP5PF and ATP5ME) or (ATP5MC3 and NSF and ATP5PB and ATP5PD and ATP5PF and ATP5ME and ATP5MG and ATP5MF) or (NSF and ATP5MF and ATP5PB and ATP5PD and ATP5ME and ATP5MC3 and ATP5MG and ATP5PF) or (NSF and ATP5PD and ATP5MC1 and ATP5ME and ATP5PB and ATP5MG and ATP5MF and ATP5PF) or (NSF and ATP5MF and ATP5PB and ATP5PD and ATP5MC1 and ATP5ME and ATP5MG and ATP5PF) or (ATP5MG and NSF and ATP5MC1 and ATP5PD and ATP5MF and ATP5PB and ATP5PF and ATP5ME) or (ATP5MG and NSF and ATP5MC1 and ATP5PD and ATP5PB and ATP5PF and ATP5MF and ATP5ME) or (ATP5MC3 and NSF and ATP5MF and ATP5PF and ATP5PB and ATP5PD and ATP5ME and ATP5MG) or (ATP5MG and NSF and ATP5PD and ATP5MF and ATP5PF and ATP5ME and ATP5MC3 and ATP5PB) or (ATP5MG and NSF and ATP5MC1 and ATP5PD and ATP5PB and ATP5MF and ATP5PF and ATP5ME) or (ATP5MG and NSF and ATP5PD and ATP5PB and ATP5MF and ATP5PF and ATP5MC1 and ATP5ME) or (ATP5MC3 and ATP5MG and NSF and ATP5PD and ATP5MF and ATP5PB and ATP5PF and ATP5ME) or (ATP5MG and NSF and ATP5PD and ATP5PB and ATP5MF and ATP5PF and ATP5ME and ATP5MC3) or (NSF and ATP5PB and ATP5PF and ATP5PD and ATP5ME and ATP5MG and ATP5MC2 and ATP5MF) or (ATP5MC3 and NSF and ATP5PB and ATP5PD and ATP5PF and ATP5ME and ATP5MG and ATP5MF) or (ATP5MC2 and NSF and ATP5MF and ATP5PF and ATP5PB and ATP5PD and ATP5ME and ATP5MG) or (ATP5MG and ATP5MC2 and NSF and ATP5PD and ATP5PF and ATP5MF and ATP5ME and ATP5PB) or (NSF and ATP5MF and ATP5PB and ATP5PD and ATP5ME and ATP5MC3 and ATP5MG and ATP5PF) or (ATP5MG and NSF and ATP5PD and ATP5PB and ATP5MF and ATP5PF and ATP5MC1 and ATP5ME) or (ATP5MC2 and NSF and ATP5PB and ATP5PD and ATP5ME and ATP5MG and ATP5PF and ATP5MF) or (ATP5MG and NSF and ATP5PD and ATP5MF and ATP5PB and ATP5PF and ATP5MC1 and ATP5ME) or (ATP5MG and NSF and ATP5MC1 and ATP5PD and ATP5MF and ATP5PB and ATP5PF and ATP5ME) or (ATP5MG and NSF and ATP5PD and ATP5MF and ATP5MC2 and ATP5PF and ATP5ME and ATP5PB) or (ATP5MC3 and NSF and ATP5PB and ATP5PD and ATP5ME and ATP5MG and ATP5PF and ATP5MF) or (ATP5MG and NSF and ATP5PD and ATP5MF and ATP5MC2 and ATP5PF and ATP5ME and ATP5PB) or (NSF and ATP5PB and ATP5PD and ATP5MC1 and ATP5ME and ATP5MG and ATP5MF and ATP5PF) or (ATP5MG and NSF and ATP5PD and ATP5MF and ATP5PB and ATP5PF and ATP5ME and ATP5MC3) or (ATP5MG and NSF and ATP5PD and ATP5MF and ATP5MC2 and ATP5PB and ATP5PF and ATP5ME) or (NSF and ATP5PD and ATP5PF and ATP5ME and ATP5PB and ATP5MG and ATP5MC2 and ATP5MF) or (ATP5MG and ATP5MC2 and NSF and ATP5PD and ATP5PB and ATP5PF and ATP5MF and ATP5ME) or (ATP5MG and NSF and ATP5PD and ATP5PB and ATP5PF and ATP5MF and ATP5ME and ATP5MC3) or (ATP5MG and NSF and ATP5PD and ATP5MF and ATP5MC3 and ATP5PF and ATP5ME and ATP5PB) or (ATP5MG and ATP5MC2 and NSF and ATP5PD and ATP5PF and ATP5PB and ATP5MF and ATP5ME) or (NSF and ATP5PB and ATP5PD and ATP5ME and ATP5MG and ATP5PF and ATP5MC3 and ATP5MF) or (ATP5MG and NSF and ATP5PD and ATP5PF and ATP5MF and ATP5PB and ATP5ME and ATP5MC3) or (NSF and ATP5PD and ATP5ME and ATP5PB and ATP5MG and ATP5MC3 and ATP5MF and ATP5PF) or (NSF and ATP5PD and ATP5MC1 and ATP5ME and ATP5PB and ATP5MG and ATP5PF and ATP5MF) or (ATP5MG and NSF and ATP5PD and ATP5PB and ATP5PF and ATP5MF and ATP5ME and ATP5MC3) or (ATP5MG and NSF and ATP5PD and ATP5PB and ATP5MC2 and ATP5PF and ATP5MF and ATP5ME) or (ATP5MC3 and NSF and ATP5PD and ATP5ME and ATP5PB and ATP5MG and ATP5MF and ATP5PF) or (ATP5MG and NSF and ATP5MC1 and ATP5PB and ATP5PD and ATP5PF and ATP5MF and ATP5ME) or (ATP5MC2 and NSF and ATP5PF and ATP5PB and ATP5PD and ATP5ME and ATP5MG and ATP5MF) or (ATP5MG and NSF and ATP5PD and ATP5PF and ATP5MF and ATP5MC3 and ATP5ME and ATP5PB) or (NSF and ATP5PB and ATP5PD and ATP5MC1 and ATP5ME and ATP5MG and ATP5PF and ATP5MF) or (ATP5MC3 and NSF and ATP5MF and ATP5PB and ATP5PF and ATP5PD and ATP5ME and ATP5MG) or (ATP5MG and NSF and ATP5PD and ATP5PB and ATP5PF and ATP5MF and ATP5MC3 and ATP5ME) or (ATP5MG and NSF and ATP5MC1 and ATP5PD and ATP5MF and ATP5PF and ATP5ME and ATP5PB) or (NSF and ATP5MF and ATP5PB and ATP5PD and ATP5ME and ATP5MG and ATP5MC2 and ATP5PF) or (ATP5MG and NSF and ATP5PD and ATP5PB and ATP5MF and ATP5MC2 and ATP5PF and ATP5ME) or (ATP5MG and NSF and ATP5PD and ATP5MF and ATP5PB and ATP5PF and ATP5MC1 and ATP5ME) or (ATP5MG and ATP5MC2 and NSF and ATP5PD and ATP5MF and ATP5PF and ATP5ME and ATP5PB) or (ATP5MG and NSF and ATP5MC1 and ATP5MF and ATP5PD and ATP5PF and ATP5ME and ATP5PB) or (NSF and ATP5PF and ATP5PD and ATP5ME and ATP5PB and ATP5MG and ATP5MC2 and ATP5MF)or (ATP5MG and NSF and ATP5PD and ATP5MF and ATP5MC2 and ATP5PB and ATP5PF and ATP5ME) or (ATP5MC3 and ATP5MG and NSF and ATP5PD and ATP5PB and ATP5PF and ATP5MF and ATP5ME) or (ATP5MG and NSF and ATP5MC1 and ATP5PB and ATP5PF and ATP5PD and ATP5MF and ATP5ME) or (ATP5MG and NSF and ATP5PD and ATP5MF and ATP5MC1 and ATP5PF and ATP5ME and ATP5PB) or (ATP5MC3 and ATP5MG and NSF and ATP5PD and ATP5MF and ATP5PF and ATP5ME and ATP5PB) or (NSF and ATP5PB and ATP5PD and ATP5ME and ATP5MG and ATP5MC2 and ATP5MF and ATP5PF) or (ATP5MC3 and ATP5MG and NSF and ATP5PD and ATP5PF and ATP5MF and ATP5ME and ATP5PB) or (ATP5MG and NSF and ATP5PD and ATP5MF and ATP5MC3 and ATP5PF and ATP5ME and ATP5PB) or (ATP5MG and NSF and ATP5PD and ATP5PB and ATP5MF and ATP5MC3 and ATP5PF and ATP5ME) or (ATP5MG and NSF and ATP5PD and ATP5PF and ATP5MF and ATP5ME and ATP5MC3 and ATP5PB) or (ATP5MG and NSF and ATP5PD and ATP5MF and ATP5PB and ATP5PF and ATP5ME and ATP5MC3) or (NSF and ATP5PB and ATP5PD and ATP5ME and ATP5MG and ATP5MF and ATP5PF and ATP5MC3) or (NSF and ATP5MF and ATP5PB and ATP5PD and ATP5PF and ATP5ME and ATP5MG and ATP5MC2) or (ATP5MG and NSF and ATP5MC1 and ATP5PD and ATP5MF and ATP5PF and ATP5ME and ATP5PB) or (NSF and ATP5PB and ATP5PD and ATP5PF and ATP5MC1 and ATP5ME and ATP5MG and ATP5MF) or (ATP5MG and NSF and ATP5MC1 and ATP5PD and ATP5PB and ATP5MF and ATP5PF and ATP5ME) or (ATP5MG and NSF and ATP5PD and ATP5MF and ATP5PF and ATP5MC2 and ATP5ME and ATP5PB) or (ATP5MG and NSF and ATP5MC1 and ATP5PD and ATP5PB and ATP5MF and ATP5PF and ATP5ME) or (NSF and ATP5PB and ATP5PD and ATP5PF and ATP5ME and ATP5MC3 and ATP5MG and ATP5MF) or (NSF and ATP5PD and ATP5ME and ATP5MC3 and ATP5PB and ATP5MG and ATP5MF and ATP5PF) or (ATP5MG and NSF and ATP5MC1 and ATP5PD and ATP5MF and ATP5PF and ATP5ME and ATP5PB) or (NSF and ATP5PB and ATP5PF and ATP5PD and ATP5ME and ATP5MG and ATP5MF and ATP5MC3) or (ATP5MG and NSF and ATP5PD and ATP5MC2 and ATP5PB and ATP5MF and ATP5PF and ATP5ME) or (NSF and ATP5PD and ATP5ME and ATP5MC3 and ATP5PB and ATP5MG and ATP5PF and ATP5MF) or (ATP5MG and NSF and ATP5PD and ATP5MF and ATP5PB and ATP5MC3 and ATP5PF and ATP5ME) or (ATP5MC3 and ATP5MG and NSF and ATP5PD and ATP5MF and ATP5PB and ATP5PF and ATP5ME) or (ATP5MG and NSF and ATP5PD and ATP5PB and ATP5MF and ATP5MC3 and ATP5PF and ATP5ME) or (ATP5MC2 and NSF and ATP5MF and ATP5PD and ATP5PF and ATP5ME and ATP5PB and ATP5MG) or (ATP5MG and NSF and ATP5PD and ATP5MF and ATP5PB and ATP5MC3 and ATP5PF and ATP5ME) or (NSF and ATP5PB and ATP5PD and ATP5ME and ATP5MC3 and ATP5MG and ATP5MF and ATP5PF) or (ATP5MC3 and ATP5MG and NSF and ATP5PD and ATP5MF and ATP5PB and ATP5PF and ATP5ME) or (ATP5MG and NSF and ATP5PD and ATP5MF and ATP5PF and ATP5MC1 and ATP5ME and ATP5PB) or (ATP5MG and NSF and ATP5PD and ATP5MF and ATP5PB and ATP5PF and ATP5MC1 and ATP5ME)or (NSF and ATP5PB and ATP5PD and ATP5MC1 and ATP5ME and ATP5MG and ATP5PF and ATP5MF) or (ATP5MG and NSF and ATP5PD and ATP5MF and ATP5PB and ATP5PF and ATP5MC1 and ATP5ME) or (ATP5MG and ATP5MC2 and NSF and ATP5PD and ATP5MF and ATP5PF and ATP5ME and ATP5PB) or (ATP5MG and NSF and ATP5PD and ATP5MF and ATP5MC3 and ATP5PF and ATP5ME and ATP5PB) or (ATP5MG and NSF and ATP5PD and ATP5MF and ATP5PB and ATP5MC2 and ATP5PF and ATP5ME) or (ATP5MG and NSF and ATP5PD and ATP5MF and ATP5MC2 and ATP5PF and ATP5ME and ATP5PB) or (ATP5MG and NSF and ATP5PD and ATP5PB and ATP5PF and ATP5MF and ATP5MC3 and ATP5ME) or (ATP5MG and ATP5MC2 and NSF and ATP5PD and ATP5PB and ATP5PF and ATP5MF and ATP5ME) or (ATP5MC3 and ATP5MG and NSF and ATP5PD and ATP5MF and ATP5PB and ATP5PF and ATP5ME) or (ATP5MC3 and NSF and ATP5PF and ATP5PB and ATP5PD and ATP5ME and ATP5MG and ATP5MF) or (NSF and ATP5PD and ATP5ME and ATP5MC3 and ATP5PB and ATP5MG and ATP5MF and ATP5PF) or (ATP5MC2 and NSF and ATP5PB and ATP5PF and ATP5PD and ATP5ME and ATP5MG and ATP5MF)or (ATP5MG and NSF and ATP5MC1 and ATP5MF and ATP5PD and ATP5PF and ATP5ME and ATP5PB) or (ATP5MC3 and NSF and ATP5MF and ATP5PB and ATP5PD and ATP5ME and ATP5MG and ATP5PF) or (NSF and ATP5MF and ATP5PB and ATP5PD and ATP5ME and ATP5MG and ATP5MC2 and ATP5PF) or (ATP5MG and NSF and ATP5MC1 and ATP5MF and ATP5PB and ATP5PD and ATP5PF and ATP5ME) or (ATP5MG and NSF and ATP5MC1 and ATP5MF and ATP5PB and ATP5PD and ATP5PF and ATP5ME) or (ATP5MG and NSF and ATP5MC1 and ATP5PD and ATP5MF and ATP5PB and ATP5PF and ATP5ME) or (ATP5MC3 and NSF and ATP5MF and ATP5PD and ATP5ME and ATP5PB and ATP5MG and ATP5PF) or (ATP5MC2 and NSF and ATP5PB and ATP5PF and ATP5PD and ATP5ME and ATP5MG and ATP5MF) or (ATP5MC3 and NSF and ATP5PB and ATP5PD and ATP5ME and ATP5MG and ATP5MF and ATP5PF) or (NSF and ATP5PD and ATP5MC1 and ATP5ME and ATP5PB and ATP5MG and ATP5MF and ATP5PF) or (ATP5MG and NSF and ATP5MC1 and ATP5PB and ATP5PD and ATP5MF and ATP5PF and ATP5ME) or (NSF and ATP5PB and ATP5PD and ATP5ME and ATP5MG and ATP5MC2 and ATP5PF and ATP5MF) or (NSF and ATP5PD and ATP5ME and ATP5MC3 and ATP5PB and ATP5MG and ATP5PF and ATP5MF) or (ATP5MC2 and NSF and ATP5PB and ATP5PD and ATP5ME and ATP5MG and ATP5MF and ATP5PF) or (NSF and ATP5MF and ATP5PF and ATP5PB and ATP5PD and ATP5ME and ATP5MG and ATP5MC2) or (NSF and ATP5PB and ATP5PD and ATP5MC1 and ATP5ME and ATP5MG and ATP5MF and ATP5PF) or (NSF and ATP5PB and ATP5PD and ATP5ME and ATP5MG and ATP5MF and ATP5PF and ATP5MC3) or (NSF and ATP5PF and ATP5PD and ATP5MC1 and ATP5ME and ATP5PB and ATP5MG and ATP5MF) or (ATP5MG and NSF and ATP5MC1 and ATP5PD and ATP5PF and ATP5MF and ATP5ME and ATP5PB) or (ATP5MG and NSF and ATP5PD and ATP5MF and ATP5PB and ATP5MC3 and ATP5PF and ATP5ME) or (ATP5MG and NSF and ATP5MC1 and ATP5PD and ATP5PF and ATP5PB and ATP5MF and ATP5ME) or (ATP5MG and NSF and ATP5PD and ATP5MF and ATP5PB and ATP5MC2 and ATP5PF and ATP5ME) or (ATP5MC2 and NSF and ATP5PB and ATP5PD and ATP5PF and ATP5ME and ATP5MG and ATP5MF) or (ATP5MG and NSF and ATP5MC1 and ATP5MF and ATP5PD and ATP5PF and ATP5ME and ATP5PB) or (ATP5MC3 and ATP5MG and NSF and ATP5PD and ATP5PB and ATP5PF and ATP5MF and ATP5ME) or (ATP5MG and NSF and ATP5PD and ATP5PB and ATP5PF and ATP5MF and ATP5MC1 and ATP5ME) or (ATP5MC3 and ATP5MG and NSF and ATP5PD and ATP5PB and ATP5MF and ATP5PF and ATP5ME) or (ATP5MC2 and NSF and ATP5PD and ATP5ME and ATP5PB and ATP5MG and ATP5MF and ATP5PF) or (ATP5MG and NSF and ATP5PD and ATP5PF and ATP5MF and ATP5MC1 and ATP5ME and ATP5PB) or (NSF and ATP5PD and ATP5ME and ATP5PB and ATP5MG and ATP5MF and ATP5PF and ATP5MC3) or (ATP5MG and NSF and ATP5PD and ATP5MF and ATP5PF and ATP5ME and ATP5MC3 and ATP5PB) or (ATP5MG and ATP5MC2 and NSF and ATP5PD and ATP5MF and ATP5PB and ATP5PF and ATP5ME) or (ATP5MC3 and ATP5MG and NSF and ATP5PD and ATP5MF and ATP5PF and ATP5ME and ATP5PB) or (NSF and ATP5PB and ATP5PD and ATP5PF and ATP5MC1 and ATP5ME and ATP5MG and ATP5MF) or (ATP5MG and NSF and ATP5PD and ATP5PB and ATP5MF and ATP5PF and ATP5MC3 and ATP5ME) or (ATP5MG and NSF and ATP5MC1 and ATP5PD and ATP5PB and ATP5MF and ATP5PF and ATP5ME) or (ATP5MG and ATP5MC2 and NSF and ATP5PD and ATP5MF and ATP5PB and ATP5PF and ATP5ME) or (ATP5MG and NSF and ATP5PD and ATP5MF and ATP5PB and ATP5MC2 and ATP5PF and ATP5ME) or (NSF and ATP5MF and ATP5PB and ATP5PF and ATP5PD and ATP5MC1 and ATP5ME and ATP5MG) or (ATP5MG and NSF and ATP5MC1 and ATP5PB and ATP5PD and ATP5PF and ATP5MF and ATP5ME) or (ATP5MG and NSF and ATP5PD and ATP5PB and ATP5MF and ATP5PF and ATP5ME and ATP5MC3) or (ATP5MC3 and ATP5MG and NSF and ATP5PD and ATP5PB and ATP5MF and ATP5PF and ATP5ME) or (ATP5MG and NSF and ATP5PD and ATP5MC2 and ATP5PF and ATP5MF and ATP5ME and ATP5PB) or (ATP5MG and NSF and ATP5MC1 and ATP5MF and ATP5PB and ATP5PD and ATP5PF and ATP5ME) or (ATP5MG and NSF and ATP5MC1 and ATP5MF and ATP5PB and ATP5PD and ATP5PF and ATP5ME) or (ATP5MG and NSF and ATP5PD and ATP5MF and ATP5MC2 and ATP5PF and ATP5ME and ATP5PB) or (ATP5MG and NSF and ATP5PD and ATP5MF and ATP5PB and ATP5PF and ATP5ME and ATP5MC3) or (ATP5MC3 and ATP5MG and NSF and ATP5PD and ATP5MF and ATP5PF and ATP5ME and ATP5PB) or (ATP5MC2 and NSF and ATP5PB and ATP5PD and ATP5ME and ATP5MG and ATP5PF and ATP5MF) or (NSF and ATP5MF and ATP5PB and ATP5PD and ATP5PF and ATP5MC1 and ATP5ME and ATP5MG) or (NSF and ATP5MF and ATP5PD and ATP5PF and ATP5ME and ATP5PB and ATP5MG and ATP5MC3) or (ATP5MG and NSF and ATP5PD and ATP5MF and ATP5PB and ATP5PF and ATP5ME and ATP5MC3) or (ATP5MG and NSF and ATP5PD and ATP5PB and ATP5MF and ATP5MC2 and ATP5PF and ATP5ME) or (ATP5MG and NSF and ATP5PD and ATP5MF and ATP5PF and ATP5MC1 and ATP5ME and ATP5PB) or (ATP5MG and NSF and ATP5PD and ATP5MF and ATP5PB and ATP5MC3 and ATP5PF and ATP5ME) or (ATP5MC3 and ATP5MG and NSF and ATP5PD and ATP5PF and ATP5MF and ATP5ME and ATP5PB) or (ATP5MC3 and ATP5MG and NSF and ATP5PD and ATP5MF and ATP5PB and ATP5PF and ATP5ME) or (ATP5MG and ATP5MC2 and NSF and ATP5PD and ATP5MF and ATP5PF and ATP5ME and ATP5PB) or (ATP5MC3 and NSF and ATP5PB and ATP5PD and ATP5PF and ATP5ME and ATP5MG and ATP5MF) or (ATP5MC3 and NSF and ATP5PB and ATP5PD and ATP5ME and ATP5MG and ATP5MF and ATP5PF) or (NSF and ATP5MF and ATP5PB and ATP5PD and ATP5ME and ATP5MG and ATP5MC2 and ATP5PF) or (NSF and ATP5PB and ATP5PD and ATP5PF and ATP5ME and ATP5MC3 and ATP5MG and ATP5MF) or (ATP5MG and NSF and ATP5PD and ATP5MF and ATP5PB and ATP5PF and ATP5ME and ATP5MC3) or (ATP5MG and ATP5MC2 and NSF and ATP5PD and ATP5MF and ATP5PF and ATP5ME and ATP5PB) or (ATP5MG and NSF and ATP5PD and ATP5PB and ATP5MF and ATP5PF and ATP5ME and ATP5MC3) or (NSF and ATP5MF and ATP5PB and ATP5PD and ATP5PF and ATP5MC1 and ATP5ME and ATP5MG) or (ATP5MC2 and NSF and ATP5PB and ATP5PD and ATP5PF and ATP5ME and ATP5MG and ATP5MF) or (ATP5MG and NSF and ATP5PD and ATP5MC2 and ATP5PF and ATP5MF and ATP5ME and ATP5PB) or (ATP5MG and NSF and ATP5MC1 and ATP5PD and ATP5PB and ATP5MF and ATP5PF and ATP5ME) or (ATP5MG and ATP5MC2 and NSF and ATP5PD and ATP5PB and ATP5MF and ATP5PF and ATP5ME) or (NSF and ATP5MF and ATP5PB and ATP5PD and ATP5ME and ATP5MG and ATP5MC2 and ATP5PF) or (ATP5MC3 and NSF and ATP5PF and ATP5PD and ATP5ME and ATP5PB and ATP5MG and ATP5MF) or (ATP5MG and NSF and ATP5MC1 and ATP5PB and ATP5PD and ATP5PF and ATP5MF and ATP5ME) or (ATP5MG and NSF and ATP5MC1 and ATP5PD and ATP5MF and ATP5PB and ATP5PF and ATP5ME) or (ATP5MG and NSF and ATP5MC1 and ATP5PB and ATP5MF and ATP5PD and ATP5PF and ATP5ME) or (ATP5MG and NSF and ATP5PD and ATP5PB and ATP5PF and ATP5MF and ATP5MC1 and ATP5ME) or (ATP5MG and NSF and ATP5PD and ATP5MF and ATP5PB and ATP5PF and ATP5ME and ATP5MC3) or (ATP5MC2 and NSF and ATP5MF and ATP5PB and ATP5PD and ATP5PF and ATP5ME and ATP5MG) or (NSF and ATP5PF and ATP5PD and ATP5ME and ATP5PB and ATP5MG and ATP5MC2 and ATP5MF) or (ATP5MG and NSF and ATP5MC1 and ATP5MF and ATP5PD and ATP5PF and ATP5ME and ATP5PB) or (ATP5MG and NSF and ATP5PD and ATP5PB and ATP5MC2 and ATP5MF and ATP5PF and ATP5ME) or (ATP5MC3 and ATP5MG and NSF and ATP5PD and ATP5MF and ATP5PB and ATP5PF and ATP5ME) or (NSF and ATP5PD and ATP5ME and ATP5PB and ATP5MG and ATP5MF and ATP5MC3 and ATP5PF) or (ATP5MG and ATP5MC2 and NSF and ATP5PD and ATP5MF and ATP5PF and ATP5ME and ATP5PB) or (ATP5MC2 and NSF and ATP5PB and ATP5PD and ATP5ME and ATP5MG and ATP5MF and ATP5PF) or (NSF and ATP5MF and ATP5PB and ATP5PD and ATP5PF and ATP5ME and ATP5MG and ATP5MC3) or (ATP5MG and NSF and ATP5PD and ATP5PB and ATP5MF and ATP5MC3 and ATP5PF and ATP5ME) or (ATP5MC2 and NSF and ATP5PB and ATP5PD and ATP5ME and ATP5MG and ATP5MF and ATP5PF) or (NSF and ATP5PF and ATP5PD and ATP5ME and ATP5MC3 and ATP5PB and ATP5MG and ATP5MF) or (ATP5MC2 and NSF and ATP5MF and ATP5PF and ATP5PD and ATP5ME and ATP5PB and ATP5MG) or (NSF and ATP5PB and ATP5PD and ATP5ME and ATP5MG and ATP5MC2 and ATP5PF and ATP5MF) or (ATP5MG and NSF and ATP5MC1 and ATP5PD and ATP5PF and ATP5MF and ATP5ME and ATP5PB) or (ATP5MC2 and NSF and ATP5PD and ATP5ME and ATP5PB and ATP5MG and ATP5MF and ATP5PF) or (NSF and ATP5PB and ATP5PD and ATP5PF and ATP5ME and ATP5MG and ATP5MC3 and ATP5MF) or (NSF and ATP5MF and ATP5PB and ATP5PF and ATP5PD and ATP5ME and ATP5MG and ATP5MC2) or (NSF and ATP5MF and ATP5PD and ATP5PF and ATP5ME and ATP5PB and ATP5MG and ATP5MC2) or (NSF and ATP5PD and ATP5PF and ATP5MC1 and ATP5ME and ATP5PB and ATP5MG and ATP5MF) or (ATP5MC3 and ATP5MG and NSF and ATP5PD and ATP5MF and ATP5PB and ATP5PF and